SynGO synapse annotation of unc-31
Organism: Caenorhabditis elegans
Type: Gene Ontology causal activity model
Rationale: The paper uses high-resolution membrane capacitance (Cm) measurement combined with Ca2+-uncaging stimuli to monitor the effect of Unc31 KO in DCV exocytosis (as described in PMID:18031683). Figure 1A: Under Step-like elevations in intracellular calcium, membrane capacitance was significantly reduced in Unc31 mutant (unc-31e928) relative to WT indicating that Unc31 mutants defect exocytosis in ALA neurons of C. elegans. The exocytotic defect was fully rescued by reintroduction of full-length unc-31 cDNA.. Experimental description: The 3780-bp unc-31 cDNA (derived from PMID: 16272411) under the control of the rab-3 promoter was constructed for genetic rescue. The 1.2 kb rab-3 promoter was amplified by PCR and subcloned to pPD49.26 (1997 Fire Lab Vector Kit) to gain pPD49.26-Prab-3.
Gene products: unc-31

Annotated activities:
1. activity of unc-31 [cell-based assay, knockout, microscopy, patch-clamp recording: PMID 20515653]
   part of: presynaptic dense core vesicle exocytosis [PMID 20515653]